F5
Type: protein
Organism: Homo sapiens
Identifier: P12259
Protein name: Coagulation factor V

Curated causal relations that act on it:
F2 (Prothrombin) up-regulates the activity of F5.
  Evidence (PMID 29880919; Homo sapiens, blood plasma): Thrombin also activates the cofactors FVIII (to FVIIIa) and FV (to FVa) and activates platelets such that they provide a procoagulant membrane surface to which these proteins then bind

ELANE (Neutrophil elastase) up-regulates the activity of F5 by cleavage at Ile847 (LQPDVTGiRLLSLGA), Ile1512 (KEFNPLViVGLSKDG).
  Evidence (PMID 9242537; in vitro): Human neutrophil elastase activates human factor V but inactivates thrombin-activated human factor V NH2-terminal sequence analysis of F.V treated with HNE indicated cleavage at Ile819 and Ile1484 under conditions during which the procofactor expressed enhanced cofactor activity in the prothrombinase complex.

F2 (Prothrombin) up-regulates the activity of F5 by cleavage at Arg737 (LAAALGIrSFRNSSL), Arg1046 (HHAPLSPrTFHPLRS).
  Evidence (PMID 10026263; in vitro): Thrombin is considered the physiological activator of factor V and is the most potent activator, catalyzing the cleavage of three peptide bonds at Arg709, Arg1018, and Arg1545

ELANE (Neutrophil elastase) down-regulates the activity of F5 by cleavage at Ile536 (RSLDRRGiQRAADIE), Thr1795 (SRSSWRLtSSEMKKS), Ala369 (DYAPVIPaNMDKKYR).
  Evidence (PMID 9242537; in vitro): Human neutrophil elastase activates human factor V but inactivates thrombin-activated human factor V NH2-terminal sequence analysis of F.Va treated with HNE indicated cleavage at Ala341, Ile508, and Thr1767 under conditions, which the cofactor became inactivated, as measured by prothrombinase activity.

Factor FVIIa:TF (complex: F7, F3) down-regulates the activity of F5 by cleavage at Arg737 (LAAALGIrSFRNSSL), Arg1220 (LSPELIQrNLSPALG), Arg1046 (HHAPLSPrTFHPLRS), Arg707 (ESTVMATrKMHDRLE).
  Evidence (PMID 10026263; in vitro): Thrombin is considered the physiological activator of factor V and is the most potent activator, catalyzing the cleavage of three peptide bonds at Arg709, Arg1018, and Arg1545
  Evidence (PMID 10026263; in vitro): Factor VIIa/tissue factor generates a form of factor V with unchanged specific activity, resistance to activation by thrombin, and increased sensitivity to activated protein C  In this study, we found that TF/VIIa was able to cleave multiple peptide bonds in the coagulation cofactor, factor V. SDS-PAGE analysis and sequencing indicated the factor V was cleaved at Arg679, Arg709, Arg1018, and Arg1192

PROC (Vitamin K-dependent protein C) down-regulates the activity of F5 by cleavage at Arg334 (KNCPKKTrNLKKITR), Lys1022 (GGKSRLKkSQFLIKT), Arg707 (ESTVMATrKMHDRLE), Arg534 (KSRSLDRrGIQRAAD).
  Evidence (PMID 7989361; in vitro): The mechanism of inactivation of human factor V and human factor Va by activated protein C Membrane-bound human factor V (250 nM) is cleaved by APC (2.5 nM) to give M(r) = 200,000, 70,000, 45,000, and 30,000 fragments and an M(r) = 22/20,000 doublet. These fragments are released after four sequential cleavages of the membrane-bound procofactor at Arg306, Arg506, Arg679, and Lys994.
  Evidence (PMID 29880919; Homo sapiens, blood plasma): Activated protein C (APC), which cleaves and inactivates both FVIIIa and FVa, thereby shutting down both the tenase and prothrombinase complexes

CSNK2A1 (Casein kinase II subunit alpha) down-regulates the activity of F5 by phosphorylation at Ser692 (IPDDDEDsYEIFEPP).
  Evidence (PMID 9525959; in vitro): Factor Va, the essential cofactor for prothrombinase, is phosphorylated on the acidic COOH terminus of the heavy chain of the cofactor, at Ser692, by a platelet membrane-associated casein kinase II (CKII).   The phosphorylated cofactor has increased susceptibility to inactivation by activated protein C, since phosphorylated factor Va was found to be inactivated approximately 3-fold faster than its native counterpart.